A drug

Properties
Formula: C31H51NO9
Exact mass: 581.3564
Mol weight: 581.74

Efficacy
Antibacterial

Class
Antibacterial
DG01551  Macrolide antibiotic
DG01876  16-Membered ring macrolide antibiotic

Name of this drug: Rosaramicin (USAN/INN)
KEGG drug D05757

Classification
Drug groups > Antibacterial > DG01551  Macrolide antibiotic > DG01876  16-Membered ring macrolide antibiotic > DG01513  Rosaramicin
Antimicrobials > Antibacterials > Protein biosynthesis inhibitor > Macrolide

Comment
Chemical structure group: DG01513

Cross-references
CAS: 35834-26-5
PubChem: 47207418
LigandBox: D05757
NIKKAJI: J37.129G
